KLHL36: innate immunity interactions
Curated in InnateDB. Organism: Homo sapiens.

- CUL3 physically associates with KLHL36 (physical association). anti tag coimmunoprecipitation, epithelial cell, embryonic kidney cell line, PMID 21145461